Regulated operon: kdgRKAT
Species: Bacillus subtilis 168
Database: DBTBS 4.1

Genes; Synonyms; Direction; Genome position; function, COG ID and conserved groups, where given
kdgR; -; 2324613..2325632; COG1609K
kdgK; -; 2323601..2324575; COG0524G
kdgA; -; 2323009..2323599; COG0800G
kdgT; -; 2321972..2322964
Operon evidence: Northern blotting (3.7 kb transcript)
Reference: Pujic P, et al. (1998)
Comments:
Binding factor
Regulation; Location; Absolute position; Binding seq.(cis-element); Experimental evidence
KdgR; Negative; ND; ND; ND
Pujic P, et al. (1998): NB RG DB
SigA; Promoter; -43:+5; 2325678..2325725; AAAAAACTCTTCCCAAATTTTAAAATTATGGTATTCTTTTGTTGTAAC
Pujic P, et al. (1998): PE
CcpA; Negative; ND; 2323226..2323248; ATTATGGAAGCGCTGACATTCGG
Miwa Y, et al. (2000): RG
Terminator sequence; Absolute position; Position from stop codon; Free energy [kcal/mol]
Downstream of
AAAAAGGCTGCCACAAAACATACCGGCAGCCTTTTATACAAACAAT >>>>>>> <<<<<<<
kdgT
